MNXR168804: reaction in the MetaNetX namespace

Reaction: 2 reduced [adrenodoxin] (MNXM1091352) + 21-hydroxyprogesterone (MNXM730534) + O2 (MNXM735438) = 2 oxidized [adrenodoxin] (MNXM1091353) + corticosterone (MNXM730568) + H2O (WATER)
Not balanced or not checked.
Compounds:
- reduced [adrenodoxin] (MNXM1091352; rheaG:9998)
- 21-hydroxyprogesterone (MNXM730534; chebi:16973), C21H30O3, charge 0, SMILES C[C@]12CC[C@H]3[C@@H](CCC4=CC(=O)CC[C@@]43C)[C@@H]1CC[C@@H]2C(=O)CO
- O2 (MNXM735438; chebi:15379), O2, charge 0, SMILES O=O
- oxidized [adrenodoxin] (MNXM1091353; rheaG:9999)
- corticosterone (MNXM730568; chebi:16827), C21H30O4, charge 0, SMILES C[C@]12C[C@H](O)[C@H]3[C@@H](CCC4=CC(=O)CC[C@@]43C)[C@@H]1CC[C@@H]2C(=O)CO
- H2O (WATER; mnx:WATER), H2O, charge 0, SMILES [H]O[H]

The same reaction in each source database:
- Rhea 46104: 21-hydroxyprogesterone + 2 reduced [adrenodoxin] + O2 + 2 H(+) = corticosterone + 2 oxidized [adrenodoxin] + H2O
